Left side:
- 6 x malonyl-CoA [malonyl-CoA(5−)]: CHEBI:57384; formula C24H33N7O19P3S, charge -5; SMILES CC(C)(COP(=O)([O-])OP(=O)([O-])OC[C@H]1O[C@@H](n2cnc3c(N)ncnc32)[C@H](O)[C@@H]1OP(=O)([O-])[O-])[C@@H](O)C(=O)NCCC(=O)NCCSC(=O)CC(=O)[O-]
- 6 x H(+) [hydron]: CHEBI:15378; formula H, charge 1; SMILES [H+]
- acetyl-CoA [acetyl-CoA(4−)]: CHEBI:57288; formula C23H34N7O17P3S, charge -4; SMILES CC(=O)SCCNC(=O)CCNC(=O)[C@H](O)C(C)(C)COP(=O)([O-])OP(=O)([O-])OC[C@H]1O[C@@H](n2cnc3c(N)ncnc32)[C@H](O)[C@@H]1OP(=O)([O-])[O-]
Right side:
- naphtopyrone YWA1 [YWA1]: CHEBI:133763; formula C14H12O6, charge 0; SMILES CC1(O)CC(=O)c2c(cc3cc(O)cc(O)c3c2O)O1
- H2O [water]: CHEBI:15377; formula H2O, charge 0; SMILES O
- 6 x CO2 [carbon dioxide]: CHEBI:16526; formula CO2, charge 0; SMILES O=C=O
- 7 x CoA [coenzyme A(4−)]: CHEBI:57287; formula C21H32N7O16P3S, charge -4; SMILES CC(C)(COP(=O)([O-])OP(=O)([O-])OC[C@H]1O[C@@H](n2cnc3c(N)ncnc32)[C@H](O)[C@@H]1OP(=O)([O-])[O-])[C@@H](O)C(=O)NCCC(=O)NCCS
Reaction SMILES (left to right): CC(C)(COP(=O)([O-])OP(=O)([O-])OC[C@H]1O[C@@H](N2C=NC3=C2N=CN=C3N)[C@H](O)[C@@H]1OP(=O)([O-])[O-])[C@@H](O)C(=O)NCCC(=O)NCCSC(=O)CC(=O)[O-].CC(C)(COP(=O)([O-])OP(=O)([O-])OC[C@H]1O[C@@H](N2C=NC3=C2N=CN=C3N)[C@H](O)[C@@H]1OP(=O)([O-])[O-])[C@@H](O)C(=O)NCCC(=O)NCCSC(=O)CC(=O)[O-].CC(C)(COP(=O)([O-])OP(=O)([O-])OC[C@H]1O[C@@H](N2C=NC3=C2N=CN=C3N)[C@H](O)[C@@H]1OP(=O)([O-])[O-])[C@@H](O)C(=O)NCCC(=O)NCCSC(=O)CC(=O)[O-].CC(C)(COP(=O)([O-])OP(=O)([O-])OC[C@H]1O[C@@H](N2C=NC3=C2N=CN=C3N)[C@H](O)[C@@H]1OP(=O)([O-])[O-])[C@@H](O)C(=O)NCCC(=O)NCCSC(=O)CC(=O)[O-].CC(C)(COP(=O)([O-])OP(=O)([O-])OC[C@H]1O[C@@H](N2C=NC3=C2N=CN=C3N)[C@H](O)[C@@H]1OP(=O)([O-])[O-])[C@@H](O)C(=O)NCCC(=O)NCCSC(=O)CC(=O)[O-].CC(C)(COP(=O)([O-])OP(=O)([O-])OC[C@H]1O[C@@H](N2C=NC3=C2N=CN=C3N)[C@H](O)[C@@H]1OP(=O)([O-])[O-])[C@@H](O)C(=O)NCCC(=O)NCCSC(=O)CC(=O)[O-].CC(=O)SCCNC(=O)CCNC(=O)[C@H](O)C(C)(C)COP(=O)([O-])OP(=O)([O-])OC[C@H]1O[C@@H](N2C=NC3=C2N=CN=C3N)[C@H](O)[C@@H]1OP(=O)([O-])[O-].[H+].[H+].[H+].[H+].[H+].[H+]>>CC1(O)CC(=O)C2=C(C=C3C=C(O)C=C(O)C3=C2O)O1.O=C=O.O=C=O.O=C=O.O=C=O.O=C=O.O=C=O.CC(C)(COP(=O)([O-])OP(=O)([O-])OC[C@H]1O[C@@H](N2C=NC3=C2N=CN=C3N)[C@H](O)[C@@H]1OP(=O)([O-])[O-])[C@@H](O)C(=O)NCCC(=O)NCCS.CC(C)(COP(=O)([O-])OP(=O)([O-])OC[C@H]1O[C@@H](N2C=NC3=C2N=CN=C3N)[C@H](O)[C@@H]1OP(=O)([O-])[O-])[C@@H](O)C(=O)NCCC(=O)NCCS.CC(C)(COP(=O)([O-])OP(=O)([O-])OC[C@H]1O[C@@H](N2C=NC3=C2N=CN=C3N)[C@H](O)[C@@H]1OP(=O)([O-])[O-])[C@@H](O)C(=O)NCCC(=O)NCCS.CC(C)(COP(=O)([O-])OP(=O)([O-])OC[C@H]1O[C@@H](N2C=NC3=C2N=CN=C3N)[C@H](O)[C@@H]1OP(=O)([O-])[O-])[C@@H](O)C(=O)NCCC(=O)NCCS.CC(C)(COP(=O)([O-])OP(=O)([O-])OC[C@H]1O[C@@H](N2C=NC3=C2N=CN=C3N)[C@H](O)[C@@H]1OP(=O)([O-])[O-])[C@@H](O)C(=O)NCCC(=O)NCCS.CC(C)(COP(=O)([O-])OP(=O)([O-])OC[C@H]1O[C@@H](N2C=NC3=C2N=CN=C3N)[C@H](O)[C@@H]1OP(=O)([O-])[O-])[C@@H](O)C(=O)NCCC(=O)NCCS.CC(C)(COP(=O)([O-])OP(=O)([O-])OC[C@H]1O[C@@H](N2C=NC3=C2N=CN=C3N)[C@H](O)[C@@H]1OP(=O)([O-])[O-])[C@@H](O)C(=O)NCCC(=O)NCCS.[H]O[H]
Status: approved, chemically balanced.

Enzymes curated in Swiss-Prot (10 proteins, 10 organisms):
- Aspergillus fumigatus (strain ATCC MYA-4609 / CBS 101355 / FGSC A1100 / Af293) (Neosartorya fumigata): alb1, Conidial pigment polyketide synthase alb1 (Q4WZA8; physiological direction left-to-right; experimental; PMID:11040426)
- Aspergillus nidulans (strain FGSC A4 / ATCC 38163 / CBS 112.46 / NRRL 194 / M139) (Emericella nidulans): wA, Conidial yellow pigment biosynthesis polyketide synthase (Q03149; physiological direction left-to-right; experimental; PMID:11251292)
- Gibberella zeae (strain ATCC MYA-4620 / CBS 123657 / FGSC 9075 / NRRL 31084 / PH-1) (Wheat head blight fungus) (Fusarium graminearum): PKS12, Non-reducing polyketide synthase PKS12 (I1RF58; physiological direction left-to-right; experimental; PMID:23557488)
- Paecilomyces variotii (Byssochlamys spectabilis): PvBS090_009107, Non-reducing polyketide synthase PvBS090_009107 (P9WET9; physiological direction left-to-right; experimental; PMID:33989788)
- Ustilaginoidea virens (Rice false smut fungus) (Villosiclava virens): UVI_02036160, Non-reducing polyketide synthase ustP (A0A1B5L6A0; physiological direction left-to-right; experimental; PMID:31050129)
- Aspergillus brasiliensis (strain CBS 101740 / IMI 381727 / IBT 21946): albA, Non-reducing polyketide synthase albA (A0A1L9UCG2; physiological direction left-to-right; curator inference; PMID:31067027)
- Aspergillus niger (strain ATCC 1015 / CBS 113.46 / FGSC A1144 / LSHB Ac4 / NCTC 3858a / NRRL 328 / USDA 3528.7): albA, Non-reducing polyketide synthase albA (G3XLL5; physiological direction left-to-right; curator inference; PMID:31067027)
- Aspergillus niger (strain ATCC MYA-4892 / CBS 513.88 / FGSC A1513): albA, Non-reducing polyketide synthase albA (A2QUI2; physiological direction left-to-right; curator inference; PMID:31067027)
- Penicillium expansum (Blue mold rot fungus): melA, Conidial yellow pigment biosynthesis polyketide synthase melA (A0A0A2KT65; physiological direction left-to-right; by similarity)
- Zymoseptoria tritici (strain CBS 115943 / IPO323) (Speckled leaf blotch fungus) (Septoria tritici): PKS1, Non-reducing polyketide synthase PKS1 (F9XMW3; physiological direction left-to-right; by similarity)

Literature: PMID:23557488, PMID:16879655, PMID:21296881, PMID:31050129

These participants make up RHEA:62652: 6 malonyl-CoA + acetyl-CoA + 6 H(+) = naphtopyrone YWA1 + 6 CO2 + 7 CoA + H2O
Comment: Published in: Watanabe A., Fujii I., Sankawa U., Mayorga M.E., Timberlake W.E., Ebizuka Y. Re-identification of Aspergillus nidulans wA gene to code for a polyketide synthase of naphthopyrone. Tetrahedron Lett. (1999) 40:91-94. DOI:10.1016/S0040-4039(98)80027-0
